Candidate Homo sapiens genes, from OCR of the figure and alias matching: DPP6, KCND2, APP, SUCLA2, MTSS1, PRKAR1A, PRKAR1B, PRKAR2A, PRKAR2B, PRKACA, PRKACB, PRKACG

Caption: Regulation and dysfunction of Kv4.2 potassium channel complexes. When DPPX is bound by antibodies, the integrity of the Kv4.2-DPPX complex is disrupted, and the potassium channel functions abnormally, linking with the kinase pathway through electrophysiological changes, resulting in uncontrolled neuronal excitability
Paper: Case Report: Treatment of delayed tremor episodes in a patient with DPPX antibody encephalitis. Miao Yu, et al. Front Immunol. 2025;16(NA). PMC12343675, F1
Pathway figure: Regulation and dysfunction of Kv4
